Equation: (2E,6E)-farnesyl diphosphate = gamma-humulene + diphosphate
Left side:
- (2E,6E)-farnesyl diphosphate [2-trans,6-trans-farnesyl diphosphate(3−)]: CHEBI:175763; formula C15H25O7P2, charge -3; SMILES CC(C)=CCC/C(C)=C/CC/C(C)=C/COP(=O)([O-])OP(=O)([O-])[O-]
Right side:
- gamma-humulene [γ-humulene]: CHEBI:49290; formula C15H24, charge 0; SMILES C=C1C=CC(C)(C)CCCC(C)=CCC1
- diphosphate [diphosphate(3−)]: CHEBI:33019; formula HO7P2, charge -3; SMILES O=P([O-])([O-])OP(=O)([O-])O
Reaction SMILES (left to right): CC(C)=CCC/C(C)=C/CC/C(C)=C/COP(=O)([O-])OP(=O)([O-])[O-]>>[H]C1=CC(=C)CCC=C(C)CCCC1(C)C.O=P([O-])([O-])OP(=O)([O-])O
Status: approved, chemically balanced.

Enzymes curated in Swiss-Prot (1 proteins, 1 organisms):
- Abies grandis (Grand fir) (Pinus grandis): ag5 (O64405; experimental; PMID:9442047)

Literature: PMID:12051690, PMID:9442047

Enzyme classification: EC 4.2.3.56, gamma-humulene synthase
Cross-references: MetaCyc RXN-8541; KEGG R08540
Rhea entry RHEA:25456.
